1,4,6-androstatrien-3,17-dione
Homo sapiens, Comparative Toxicogenomics Database, MeSH C115984

Effects on cell and tissue processes:
- 1,4,6-androstatrien-3,17-dione results in increased positive regulation of cytosolic calcium ion concentration, in Epidermis, Melanocytes, Cells, Cultured (PMID 27226631)
